Regulon: NorR regulon
Species: Salmonella typhimurium LT2
Database: RegPrecise 3
Biological process: Nitrosative stress response
Effector: Nitric oxide
Regulator family: Fis
Regulator locus tag: STM2839
Regulog: NorR - Enterobacteriales
Regulator type: Transcription factor
Regulation mode: activator (repressor)
Size: 3 genes in 2 operons
Method: comparative genomics reconstruction; positions are relative to the first gene's start codon

Regulated operons:
- norR. Sites: TGCTGTCAATATGACACTA at -48 (score 5.4); GGTTGTCAAAATGACAATG at -27 (score 6.1). Genes: norR (STM2839): anaerobic nitric oxide reductase transcription regulator, Fis family.
- norV-norW. Sites: CATTGTCATTTTGACAACC at -177 (score 6.1); TAGTGTCATATTGACAGCA at -156 (score 5.1). Genes: norV (STM2840): Anaerobic nitric oxide reductase flavorubredoxin; norW (STM2841): Nitric oxide reductase FlRd-NAD(+) reductase (EC 1.18.1.-).
